MNXR164424: reaction in the MetaNetX namespace

Reaction: 30-hydroxy-beta-amyrin + a reduced flavin + O2 = an oxidized flavin + 30-oxo-beta-amyrin + 2 H2O
Not balanced or not checked.

The same reaction in each source database:
- MetaCyc RXN-19712: 30-hydroxy-beta-amyrin + dioxygen + a reduced [NADPH-hemoprotein reductase] => 30-oxo-beta-amyrin + 2 H2O + an oxidized [NADPH-hemoprotein reductase]
